glycitein
Rattus norvegicus, Comparative Toxicogenomics Database, MeSH C086566

Interactions in context:
- [Genistein co-treated with daidzein co-treated with glycitin co-treated with genistin co-treated with daidzin co-treated with glycitein] results in decreased expression of CYP11A1 mRNA (PMID 28964809)
- [Genistein co-treated with daidzein co-treated with glycitin co-treated with genistin co-treated with daidzin co-treated with glycitein] results in increased expression of DNMT1 mRNA (PMID 28964809)
- [Genistein co-treated with daidzein co-treated with glycitin co-treated with genistin co-treated with daidzin co-treated with glycitein] results in increased expression of DNMT3A mRNA (PMID 28964809)
- [Genistein co-treated with daidzein co-treated with glycitin co-treated with genistin co-treated with daidzin co-treated with glycitein] results in increased expression of ESR2 mRNA (PMID 28964809)
- [Genistein co-treated with daidzein co-treated with glycitin co-treated with genistin co-treated with daidzin co-treated with glycitein] results in decreased expression of HSD3B1 mRNA (PMID 28964809)
- Decitabine inhibits the reaction [[Genistein co-treated with daidzein co-treated with glycitin co-treated with genistin co-treated with daidzin co-treated with glycitein] results in decreased expression of NR5A1 mRNA] (PMID 28964809)
- [Genistein co-treated with daidzein co-treated with glycitin co-treated with genistin co-treated with daidzin co-treated with glycitein] results in decreased expression of NR5A1 mRNA (PMID 28964809)
- [Genistein co-treated with daidzein co-treated with glycitin co-treated with genistin co-treated with daidzin co-treated with glycitein] results in decreased expression of NR5A1 protein (PMID 28964809)
- [Genistein co-treated with daidzein co-treated with glycitin co-treated with genistin co-treated with daidzin co-treated with glycitein] results in increased methylation of NR5A1 promoter (PMID 28964809)
- [Genistein co-treated with daidzein co-treated with glycitin co-treated with genistin co-treated with daidzin co-treated with glycitein] results in decreased expression of STAR mRNA (PMID 28964809)
- [Genistein co-treated with daidzein co-treated with glycitin co-treated with genistin co-treated with daidzin co-treated with glycitein] results in decreased expression of STAR protein (PMID 28964809)

Effects on cell and tissue processes:
- [Genistein co-treated with daidzein co-treated with glycitin co-treated with genistin co-treated with daidzin co-treated with glycitein] affects estrus, in Vagina (PMID 28964809)
- [Genistein co-treated with daidzein co-treated with glycitin co-treated with genistin co-treated with daidzin co-treated with glycitein] affects metestrus, in Vagina (PMID 28964809)
- [Genistein co-treated with daidzein co-treated with glycitin co-treated with genistin co-treated with daidzin co-treated with glycitein] results in decreased positive regulation of estradiol secretion, in Serum (PMID 28964809)
- [Genistein co-treated with daidzein co-treated with glycitin co-treated with genistin co-treated with daidzin co-treated with glycitein] results in decreased positive regulation of estradiol secretion, in Granulosa Cells, Cells, Cultured (PMID 28964809)
- [Genistein co-treated with daidzein co-treated with glycitin co-treated with genistin co-treated with daidzin co-treated with glycitein] results in decreased positive regulation of progesterone secretion, in Granulosa Cells, Cells, Cultured (PMID 28964809)
